IPK2a, inositol polyphosphate multikinase alpha (Arabidopsis thaliana)

Lipid-related gene in the LIPID MAPS Proteome Database (LMP010503). Gene ID 830628. UniProt Q9LY23.

Synonyms: ATIPK2A; inositol polyphosphate kinase 2 alpha; INOSITOL POLYPHOSPHATE KINASE 2 ALPHA; IPK2a; T2I1.80; T2I1_80
GO function: inositol-1,4,5-trisphosphate 3-kinase activity (IEA)
Domains: Inositol polyphosphate kinase